A KEGG ortholog group

Pathways:
* ABC transporters (map02010)

Functional classification:
* KEGG Orthology (KO) > Brite Hierarchies > Protein families: signaling and cellular processes > Transporters
* Transporters > ABC transporters, prokaryotic type > Mineral and organic ion transporters > Phthalate transporter

The ortholog described above: phthalate transport system substrate-binding protein
KEGG ortholog K15556
Symbol: ophF

Cross-references:
* TC: 3.A.1.17.5

References:
* Chang HK et al. Involvement of two transport systems and a specific porin in the uptake of phthalate by Burkholderia spp. J Bacteriol 191:4671-3 (2009) doi:10.1128/JB.00377-09
